Glrp1 (MGI:MGI:108038)
Organism: Mus musculus
Type: Gene Ontology causal activity model

Annotated activities:
- Glrp1 acts causally upstream of or within negative regulation of transcription by RNA polymerase II [direct assay: PMID 8810323]
- Glrp1 has no recorded molecular function [no data found: GO_REF:0000015]
Other statements:
- Glrp1 (located in nucleus (part of macrophage)) [direct assay: PMID 8810323]